Transport systems of one family in the Transporter Classification Database (Putative transport proteins).

Protein: S7W5L0 - A3(2) glycogen metabolism protein - Leifsonia rubra CMS 76R

Protein: E4N451 - Uncharacterized protein - Kitasatospora setae (strain ATCC 33774 / DSM 43861 / JCM 3304 / KCC A-0304 / NBRC 14216 / KM-6054)

Protein: DR_2035 (Q9RST8) - UPF0548 protein DR_2035 - Deinococcus radiodurans (strain ATCC 13939 / DSM 20539 / JCM 16871 / CCUG 27074 / LMG 4051 / NBRC 15346 / NCIMB 9279 / VKM B-1422 / R1)

Protein: CHLNCDRAFT_132985 (E1Z235) - Putative uncharacterized protein - Chlorella variabilis (Green alga)

Protein: G7LAA5 - UPF0548 plant-like protein - Medicago truncatula (Barrel medic) - 1 TMS

Protein: G2LHI4 - Uncharacterized protein conserved in bacteria - Chloracidobacterium thermophilum (strain B) - 1 TMS

Protein: PHATRDRAFT_46033 (B7FZU1) - Predicted protein - Phaeodactylum tricornutum (strain CCAP 1055/1) - 1 TMS

Protein: ACA1_037150 (L8H384) - Oryza sativa (Japonica cultivar-group) family protein, putative - Acanthamoeba castellanii str. Neff - 1 TMS

Protein: Q7UV48 - Rhodopirellula baltica SH 1 complete genome; segment 5/24 - Rhodopirellula baltica (strain SH1)

Protein: R1E3Q5 - Uncharacterized protein - Emiliania huxleyi CCMP1516

Protein: CHC_T00005674001 (R7QJ14) - Stackhouse genomic scaffold, scaffold_307 - Chondrus crispus (Carrageen Irish moss) - 2 TMS

Protein: K0RJX8 - Uncharacterized protein - Thalassiosira oceanica (Marine diatom) - 3 TMS

Protein: W7TBY2 - Uncharacterized protein - Nannochloropsis gaditana - 1 TMS

Together, these records describe Family 9.B.476 (TC 9.B.476).